Metabolic pathway of oxysterol sulfates
Cholesterol Metabolites 25-Hydroxycholesterol and 25-Hydroxycholesterol 3-Sulfate Are Potent Paired Regulators: From Discovery to Clinical Usage. Yaping Wang, et al. Metabolites. 2021 Jan;11(1):9. PMC7823450, F1

Automatic matches of the figure's words to Homo sapiens gene names (unchecked): CH25H, CYP27A1, CYP46A1
Automatic matches of the figure's words to Mus musculus gene names (unchecked): oh, Ch25h, Cyp27a1
